Pathway figure: Challenges and future directions in deciphering and targeting post‐translational modification (PTM) networks in CD8+ T cells
Paper: Post‐Translational Regulation of CD8+ T Cell Fate and Dysfunction in Tumor Immunity. Zihao Zhou, et al. Adv Sci (Weinh). 2026 Apr;13(21). PMC13073259, F6

Caption: Challenges and future directions in deciphering and targeting post‐translational modification (PTM) networks in CD8+ T cells. (A) Network complexity and multilayer integration. PTMs form dense, state‐ and context‐dependent regulatory networks that integrate signaling, metabolism, and transcriptional control to govern CD8+ T cell fate decisions. Extensive crosstalk among phosphorylation, ubiquitination, acetylation, methylation, glycosylation, SUMOylation, and lactylation obscures causal relationships and complicates the identification of discrete therapeutic nodes. (B) Technical limitations in PTM profiling. Current approaches are constrained by low sensitivity and stoichiometric resolution, limited single‐cell compatibility, and insufficient spatial context, particularly when comparing ex vivo–expanded T cells with intratumoral populations. These limitations hinder accurate reconstruction of PTM dynamics across activation states and tumor niches. (C) Therapeutic challenges of PTM modulation. Because PTMs exert pleiotropic effects across interconnected pathways, global perturbation often narrows therapeutic windows and increases the risk of systemic toxicity or compensatory rewiring. Strategies such as TME–responsive prodrugs, retargeting or engineering of PTM enzymes, and cell‐specific delivery aim to enhance precision and context selectivity. (D) Spatial heterogeneity–driven PTM rewiring in the TME. Hypoxia, lactate accumulation, and nutrient scarcity impose region‐specific remodeling of PTM circuits, including disruption of hydroxylation–HIF axes, induction of lactylation‐associated exhaustion programs, and depletion of acetylation and methylation capacity, resulting in microregional divergence in CD8+ T cell functionality. (E) Future directions. Integrative PTM fate atlases, single‐cell and spatial PTMomics, genome and protein engineering, and targeted immunotherapeutic strategies are expected to enable rational, PTM‐informed modulation of CD8+ T cell responses and support the development of next‐generation precision immunotherapies. Created in https://BioRender.com
